MNXR182363: anaerobic glycerol-3-phosphate dehydrogenase

Reaction: phylloquinone (MNXM1364296) + sn-glycerol 3-phosphate (MNXM66) = phylloquinol (MNXM1364297) + dihydroxyacetone phosphate (MNXM77)
Mass and charge balanced.
Compounds:
- phylloquinone (MNXM1364296; chebi:18067), C31H46O2, charge 0, SMILES CC1=C(C/C=C(\C)CCC[C@H](C)CCC[C@H](C)CCCC(C)C)C(=O)C2=C(C=CC=C2)C1=O
- sn-glycerol 3-phosphate (MNXM66; chebi:57597), C3H7O6P, charge -2, SMILES O=P([O-])([O-])OC[C@H](O)CO
- phylloquinol (MNXM1364297; chebi:28433), C31H48O2, charge 0, SMILES CC1=C(C/C=C(\C)CCC[C@H](C)CCC[C@H](C)CCCC(C)C)C(O)=C2C=CC=CC2=C1O
- dihydroxyacetone phosphate (MNXM77; chebi:57642), C3H5O6P, charge -2, SMILES O=C(CO)COP(=O)([O-])[O-]
EC numbers: 1.1.5.3 (glycerol-3-phosphate dehydrogenase)

The same reaction in each source database:
- ModelSEED rxn37445 (anaerobic glycerol-3-phosphate dehydrogenase; DL-glycerol 3-phosphate oxidase (misleading); FAD-GPDH; FAD-dependent glycerol-3-phosphate dehydrogenase; FAD-dependent sn-glycerol-3-phosphate dehydrogenase; FAD-linked L-glycerol-3-phosphate dehydrogenase; FAD-linked glycerol 3-phosphate dehydrogenase; Glycerol-3-phosphate dehydrogenase; L-3-glycerophosphate-ubiquinone oxidoreductase; L-glycerol-3-phosphate dehydrogenase (ambiguous); L-glycerophosphate dehydrogenase; NAD+-independent glycerol phosphate dehydrogenase; RXN0-5260.c.metaexp.2-METHYL-3-PHYTYL-14-NAPHTHOQUINONE_CPD-12831; alpha-glycerophosphate dehydrogenase; alpha-glycerophosphate dehydrogenase (acceptor); flavin-linked glycerol-3-phosphate dehydrogenase; flavoprotein-linked L-glycerol 3-phosphate dehydrogenase; glycerol 3-phosphate cytochrome c reductase (misleading); glycerol phosphate dehydrogenase; glycerol phosphate dehydrogenase (FAD); glycerol phosphate dehydrogenase (acceptor); glycerol-3-phosphate CoQ reductase; glycerol-3-phosphate dehydrogenase; glycerol-3-phosphate dehydrogenase (flavin-linked); glycerol-3-phosphate:CoQ reductase; glycerophosphate dehydrogenase; mGPD; pyridine nucleotide-independent L-glycerol 3-phosphate dehydrogenase; sn-glycerol 3-phosphate oxidase (misleading); sn-glycerol 3-phosphate:quinone oxidoreductase; sn-glycerol-3-phosphate dehydrogenase; sn-glycerol-3-phosphate:(acceptor) 2-oxidoreductase; sn-glycerol-3-phosphate:acceptor 2-oxidoreductase): Glycerol-3-phosphate + Vitamin K1 = Glycerone-phosphate + Phytonadiol
- ModelSEED rxn37446 (anaerobic glycerol-3-phosphate dehydrogenase; DL-glycerol 3-phosphate oxidase (misleading); FAD-GPDH; FAD-dependent glycerol-3-phosphate dehydrogenase; FAD-dependent sn-glycerol-3-phosphate dehydrogenase; FAD-linked L-glycerol-3-phosphate dehydrogenase; FAD-linked glycerol 3-phosphate dehydrogenase; Glycerol-3-phosphate dehydrogenase; L-3-glycerophosphate-ubiquinone oxidoreductase; L-glycerol-3-phosphate dehydrogenase (ambiguous); L-glycerophosphate dehydrogenase; NAD+-independent glycerol phosphate dehydrogenase; RXN0-5260.m.metaexp.2-METHYL-3-PHYTYL-14-NAPHTHOQUINONE_CPD-12831; alpha-glycerophosphate dehydrogenase; alpha-glycerophosphate dehydrogenase (acceptor); flavin-linked glycerol-3-phosphate dehydrogenase; flavoprotein-linked L-glycerol 3-phosphate dehydrogenase; glycerol 3-phosphate cytochrome c reductase (misleading); glycerol phosphate dehydrogenase; glycerol phosphate dehydrogenase (FAD); glycerol phosphate dehydrogenase (acceptor); glycerol-3-phosphate CoQ reductase; glycerol-3-phosphate dehydrogenase; glycerol-3-phosphate dehydrogenase (flavin-linked); glycerol-3-phosphate:CoQ reductase; glycerophosphate dehydrogenase; mGPD; pyridine nucleotide-independent L-glycerol 3-phosphate dehydrogenase; sn-glycerol 3-phosphate oxidase (misleading); sn-glycerol 3-phosphate:quinone oxidoreductase; sn-glycerol-3-phosphate dehydrogenase; sn-glycerol-3-phosphate:(acceptor) 2-oxidoreductase; sn-glycerol-3-phosphate:acceptor 2-oxidoreductase): Glycerol-3-phosphate + Vitamin K1 = Glycerone-phosphate + Phytonadiol
- ModelSEED rxn37450 (anaerobic glycerol-3-phosphate dehydrogenase; DL-glycerol 3-phosphate oxidase (misleading); FAD-GPDH; FAD-dependent glycerol-3-phosphate dehydrogenase; FAD-dependent sn-glycerol-3-phosphate dehydrogenase; FAD-linked L-glycerol-3-phosphate dehydrogenase; FAD-linked glycerol 3-phosphate dehydrogenase; Glycerol-3-phosphate dehydrogenase; L-3-glycerophosphate-ubiquinone oxidoreductase; L-glycerol-3-phosphate dehydrogenase (ambiguous); L-glycerophosphate dehydrogenase; NAD+-independent glycerol phosphate dehydrogenase; RXN0-5260.p.metaexp.2-METHYL-3-PHYTYL-14-NAPHTHOQUINONE_CPD-12831; alpha-glycerophosphate dehydrogenase; alpha-glycerophosphate dehydrogenase (acceptor); flavin-linked glycerol-3-phosphate dehydrogenase; flavoprotein-linked L-glycerol 3-phosphate dehydrogenase; glycerol 3-phosphate cytochrome c reductase (misleading); glycerol phosphate dehydrogenase; glycerol phosphate dehydrogenase (FAD); glycerol phosphate dehydrogenase (acceptor); glycerol-3-phosphate CoQ reductase; glycerol-3-phosphate dehydrogenase; glycerol-3-phosphate dehydrogenase (flavin-linked); glycerol-3-phosphate:CoQ reductase; glycerophosphate dehydrogenase; mGPD; pyridine nucleotide-independent L-glycerol 3-phosphate dehydrogenase; sn-glycerol 3-phosphate oxidase (misleading); sn-glycerol 3-phosphate:quinone oxidoreductase; sn-glycerol-3-phosphate dehydrogenase; sn-glycerol-3-phosphate:(acceptor) 2-oxidoreductase; sn-glycerol-3-phosphate:acceptor 2-oxidoreductase): Glycerol-3-phosphate + Vitamin K1 = Glycerone-phosphate + Phytonadiol
- ModelSEED rxn37635 (Glycerol-3-phosphate dehydrogenase; DL-glycerol 3-phosphate oxidase (misleading); FAD-GPDH; FAD-dependent glycerol-3-phosphate dehydrogenase; FAD-dependent sn-glycerol-3-phosphate dehydrogenase; FAD-linked L-glycerol-3-phosphate dehydrogenase; FAD-linked glycerol 3-phosphate dehydrogenase; L-3-glycerophosphate-ubiquinone oxidoreductase; L-glycerol-3-phosphate dehydrogenase (ambiguous); L-glycerophosphate dehydrogenase; NAD+-independent glycerol phosphate dehydrogenase; RXN-9927.w.plantexp.2-METHYL-3-PHYTYL-14-NAPHTHOQUINONE_CPD-12831; alpha-glycerophosphate dehydrogenase; alpha-glycerophosphate dehydrogenase (acceptor); anaerobic glycerol-3-phosphate dehydrogenase; flavin-linked glycerol-3-phosphate dehydrogenase; flavoprotein-linked L-glycerol 3-phosphate dehydrogenase; glycerol 3-phosphate cytochrome c reductase (misleading); glycerol phosphate dehydrogenase; glycerol phosphate dehydrogenase (FAD); glycerol phosphate dehydrogenase (acceptor); glycerol-3-phosphate CoQ reductase; glycerol-3-phosphate dehydrogenase; glycerol-3-phosphate dehydrogenase (flavin-linked); glycerol-3-phosphate:CoQ reductase; glycerophosphate dehydrogenase; mGPD; pyridine nucleotide-independent L-glycerol 3-phosphate dehydrogenase; sn-glycerol 3-phosphate oxidase (misleading); sn-glycerol 3-phosphate:quinone oxidoreductase; sn-glycerol-3-phosphate dehydrogenase; sn-glycerol-3-phosphate:(acceptor) 2-oxidoreductase; sn-glycerol-3-phosphate:acceptor 2-oxidoreductase): Glycerol-3-phosphate + Vitamin K1 = Glycerone-phosphate + Phytonadiol
